cariporide
Homo sapiens, Comparative Toxicogenomics Database, MeSH C093373

Cariporide results in decreased activity of protein:
- SLC9A1 (PMID 12223226)

Interactions in context:
- cariporide inhibits the reaction [Dinitrochlorobenzene results in increased expression of CD86 protein] (PMID 29743441)
- cariporide inhibits the reaction [Dinitrochlorobenzene results in increased expression of ICAM1 protein] (PMID 29743441)

Effects on cell and tissue processes:
- [AR C155858 co-treated with cariporide] results in increased negative regulation of cell population proliferation, in Cell Line, Tumor (PMID 29253765)
- cariporide inhibits the reaction [Dinitrochlorobenzene results in increased positive regulation of p38MAPK cascade], in THP-1 Cells (PMID 29743441)
